LGI4: pathway-derived functional interactions
Reactome functional interaction network. Organism: Homo sapiens.

- LGI4 is functionally linked, without direction, to [same complex, shared input] ADAM11, ADAM22, ADAM23.